Estradiol
Dicentrarchus labrax, Comparative Toxicogenomics Database, MeSH D004958

Estradiol results in increased expression of mRNA:
- ACP5A, BGLAP, ESR1, ESR2, ESRRA, GH, IGF1, SP7, SPARC (PMID 38609061)
- ESR2A, IL1B (PMID 26278277)

Estradiol affects the expression of mRNA:
- ERB2, TGFB1 (PMID 26278277)

Estradiol results in decreased expression of mRNA:
- ERBB2 (PMID 38609061)
- ESR1 (PMID 26278277)

Estradiol results in decreased activity of protein:
- CYP1A1 (PMID 16219370)

Estradiol results in decreased expression of protein:
- CYP1A1 (PMID 16219370)

Interactions in context:
- Estradiol inhibits the reaction [3,4,5,3',4'-pentachlorobiphenyl results in increased activity of CYP1A1 protein] (PMID 16219370)
- Estradiol inhibits the reaction [3,4,5,3',4'-pentachlorobiphenyl results in increased expression of CYP1A1 protein] (PMID 16219370)
- Estradiol inhibits the reaction [3,4,5,3',4'-pentachlorobiphenyl results in increased activity of NQO1 protein] (PMID 16219370)

Effects on cell and tissue processes:
- Estradiol results in increased negative regulation of bone mineralization involved in bone maturation, in Skeleton, Spine, Head, Animal Fins (PMID 38609061)
- Estradiol results in decreased phagocytosis, in Head Kidney, B-Lymphocytes (PMID 26278277)
- Estradiol results in decreased phagocytosis, in Head Kidney, Monocytes (PMID 26278277)
